Oxytocin
Mus musculus, Comparative Toxicogenomics Database, MeSH D010121

Oxytocin results in increased expression of protein:
- Oxtr, Ptgs2 (PMID 27340106)

Oxytocin affects the localization of protein:
- Plcb1, Plcb3 (PMID 11579162)

Interactions in context:
- guizhi-fuling inhibits the reaction [Oxytocin results in increased expression of OXTR protein] (PMID 27340106)
- guizhi-fuling inhibits the reaction [Oxytocin results in increased expression of PTGS2 protein] (PMID 27340106)

Effects on cell and tissue processes:
- atosiban inhibits the reaction [Oxytocin inhibits the reaction [Vincristine affects myelination]], in Sciatic Nerve, Myelin Sheath (PMID 33429010)
- Oxytocin inhibits the reaction [Vincristine affects myelination], in Sciatic Nerve, Myelin Sheath (PMID 33429010)
- Oxytocin inhibits the reaction [Vincristine results in decreased neuron projection extension], in Ganglia, Spinal, Neurons, Cells, Cultured (PMID 33429010)
- guizhi-fuling inhibits the reaction [Oxytocin results in decreased uterine smooth muscle relaxation], in Uterus, Muscle, Smooth (PMID 27340106)
- Oxytocin results in decreased uterine smooth muscle relaxation, in Uterus, Muscle, Smooth (PMID 27340106)
